Pathway figure: Model of the interaction between the hh signaling pathway and mir-7/bam genes
Paper: The mir-7 and bag of marbles genes regulate Hedgehog pathway signaling in blood cell progenitors in Drosophila larval lymph glands. Tsuyoshi Tokusumi, et al. Genesis. 2018 May;56(5):e23210-e23210. PMC5980778, F5
Automatic matches of the figure's words to Drosophila melanogaster gene names (unchecked): Psc, hh, bam, mir-7, ci

Caption: Model of the interaction between the hh signaling pathway and mir-7/bam genes. Abbreviations: CZ, cortical zone; MZ, medullary zone; PSC, posterior signaling center.
